LINC00920 (Homo sapiens): relations recorded in Comparative Toxicogenomics Database

LINC00920 is affected by S-(1,2-dichlorovinyl)-L-cysteine [PMID 35811015]; lipopolysaccharide [PMID 35811015].